# Ghr (growth hormone receptor)

Organism: Rattus norvegicus
Source: PhosphoSitePlus regulatory sites

Modified sites with a known effect (4):
- Y333 phosphorylation: ILGIHDNyKPDFYND | domain GHBP | function: molecular association, regulation; phosphorylation | process: transcription, altered | protein binding: SOCS3 (induced) | note: JAK2 phosphorylation | PMID 10585430; 12766799
- Y338 phosphorylation: DNYKPDFyNDDSWVE | domain GHBP | function: molecular association, regulation | protein binding: SOCS3 (induced) | PMID 10585430
- Y487 phosphorylation: SLANIDFyAQVSDIT | domain GHBP | function: molecular association, regulation | protein binding: SHP-2 (induced) | note: Minor SHP-2 interacting phosphorylation site. | PMID 10976913
- Y594 phosphorylation: DAEPVPDyTTVHTVK | domain GHBP | function: molecular association, regulation | protein binding: SHP-2 (induced) | note: Major SHP-2 interacting phosphorylation site. GHR-bound SHP-2 negatively regulates GHR/JAK2 and STAT5B signaling. | PMID 10976913

Protein type: Membrane protein, integral; Receptor, cytokine
UniProt: P16310
